Pentose phosphate pathway in Desulfatibacillum aliphaticivorans

Class: Carbohydrate degradation

Sub-pathway: D-ribose 5-phosphate from D-ribulose 5-phosphate (non-oxidative stage)
Step 1 of 1: Ribose-5-phosphate isomerase A, gene rpiA (Dalk_2973), UniProt B8FL28, EC 5.3.1.6
  aldehydo-D-ribose 5-phosphate = D-ribulose 5-phosphate [RHEA:14657]
  Evidence for the pathway: by sequence model

Sub-pathway: D-glyceraldehyde 3-phosphate and beta-D-fructose 6-phosphate from D-ribose 5-phosphate and D-xylulose 5-phosphate (non-oxidative stage)
Step 2 of 3: Transaldolase, gene tal (Dalk_0417), UniProt B8FH38, EC 2.2.1.2
  D-sedoheptulose 7-phosphate + D-glyceraldehyde 3-phosphate = D-erythrose 4-phosphate + beta-D-fructose 6-phosphate [RHEA:17053]
  Location: Cytoplasm
  Function: Transaldolase involved in the non-oxidative phase in the pentose phosphate pathway. Catalyzes the reversible conversion of sedoheptulose-7-phosphate and D-glyceraldehyde 3-phosphate into erythrose-4-phosphate and beta-D-fructose 6-phosphate. Transaldolase is important for the balance of metabolites in the pentose-phosphate pathway.
  Evidence for the pathway: by sequence model
